An enzyme

Reaction
S-succinylglutathione + H2O = glutathione + succinate

Reactions in KEGG
S-Succinylglutathione + H2O <=> Glutathione + Succinate (R00499)

Substrates
S-succinylglutathione; H2O

Products
glutathione; succinate

This enzyme is S-succinylglutathione hydrolase.
EC 3.1.2.13
Class: Hydrolases > Acting on ester bonds > Thioester hydrolases
Systematic name: S-succinylglutathione hydrolase

History
EC 3.1.2.13 created 1978

References
Uotila L. Preparation and assay of glutathione thiol esters. Survey of human liver glutathione thiol esterases. Biochemistry 12:3938-43 (1973) PMID:4200890
Uotila L. Purification and properties of S-succinylglutathione hydrolase from human liver. J Biol Chem 254:7024-9 (1979) PMID:457667
